Pathway figure: The proposed mechanisms by which miR-200s contribute to IL-6-induced insulin resistance in the hepatocytes
Paper: miR-200s Contribute to Interleukin-6 (IL-6)-induced Insulin Resistance in Hepatocytes. Lin Dou, et al. J Biol Chem. 2013 Aug 2;288(31):22596-22606. PMC3829346, F7
Automatic matches of the figure's words to Homo sapiens gene names (unchecked): IRS1, CUX1, SART3, ZFPM2, AKT1, AKT2, AKT3, MIR152, IL6

Caption: The proposed mechanisms by which miR-200s contribute to IL-6-induced insulin resistance in the hepatocytes. IL-6 impairs activation of the PI3K/AKT/GSK pathway and the synthesis of glycogen via down-regulation of miR-200s, accompanied by up-regulation of the expression of FOG2. p-AKT and p-GSK, phospho-AKT and -GSK, respectively.
